MNXR197890: raucaffricine beta-glucosidase

Reaction: D-glucose (MNXM1364061) + vomilenine (MNXM726775) = raucaffricine (MNXM1371435) + H2O (WATER)
Mass and charge balanced.
Compounds:
- D-glucose (MNXM1364061; chebi:4167), C6H12O6, charge 0, SMILES OC[C@H]1OC(O)[C@H](O)[C@@H](O)[C@@H]1O
- vomilenine (MNXM726775; chebi:16408), C21H22N2O3, charge 0, SMILES C/C=C1/[C@@H](O)N2[C@H]3C[C@@H]1C1[C@@H](OC(C)=O)[C@@]4(C[C@@H]12)C3=NC1=C4C=CC=C1
- raucaffricine (MNXM1371435; metacycM:RAUCAFFRICINE), C27H32N2O8, charge 0, SMILES C/C=C1\[C@H]2C[C@H]3C4=NC5=CC=CC=C5C45C[C@@H](C2[C@H]5OC(C)=O)N3[C@@H]1O[C@@H]1O[C@H](CO)[C@@H](O)[C@H](O)[C@H]1O
- H2O (WATER; mnx:WATER), H2O, charge 0, SMILES [H]O[H]
EC numbers: 3.2.1.125 (raucaffricine beta-glucosidase)

The same reaction in each source database:
- MetaCyc RAUCAFFRICINE-BETA-GLUCOSIDASE-RXN: raucaffricine + H2O => vomilenine + D-glucopyranose
